iLJ478: Lipid Biosynthesis
Organism: Thermotoga maritima MSB8
7 reactions and 4 genes.

1. Synthesis of 13,14-Dimethyloctacosanedioic acid (C30:0)
   Myristoyl-ACP (n-C14:0ACP) + Palmitoyl-ACP (n-C16:0ACP) → Acyl carrier protein + 13,14-Dimethyloctacosanedioic acid ACP (C30:0 ACP)  (cytosol)
   MetaNetX MNXR99426

2. Synthesis of 15,16-Dimethyltriacontanedioic acid (C32:0)
   2 Palmitoyl-ACP (n-C16:0ACP) → Acyl carrier protein + 15,16-Dimethyltriacontanedioic acid ACP (C32:0 ACP)  (cytosol)
   MetaNetX MNXR99427

3. Glycerol-3-phosphate acyltransferase (C16:0), EC 2.3.1.15
   Glycerol 3-phosphate + Palmitoyl-ACP (n-C16:0ACP) → 1-hexadecanoyl-sn-glycerol 3-phosphate + Acyl carrier protein  (cytosol)
   MetaNetX MNXR99857

4. 1-hexadecanoyl-sn-glycerol 3-phosphate O-acyltransferase (n-C16:0), EC 2.3.1.51
   1-hexadecanoyl-sn-glycerol 3-phosphate + Palmitoyl-ACP (n-C16:0ACP) → Acyl carrier protein + 1,2-dihexadecanoyl-sn-glycerol 3-phosphate  (cytosol)
   Genes: TM1693
   MetaNetX MNXR95561

5. CDP-diacylglycerol synthetase (n-C16:0), EC 2.7.7.41
   CTP + H+ + 1,2-dihexadecanoyl-sn-glycerol 3-phosphate → CDP-1,2-dihexadecanoylglycerol + Diphosphate  (cytosol)
   Genes: TM1397
   MetaNetX MNXR97157

6. Phosphatidylglycerol synthase (n-C16:0), EC 2.7.8.5
   CDP-1,2-dihexadecanoylglycerol + Glycerol 3-phosphate → CMP + H+ + Phosphatidylglycerophosphate (dihexadecanoyl, n-C16:0)  (cytosol)
   Genes: TM1861
   MetaNetX MNXR102592

7. Undecaprenyl diphosphate synthase, EC 2.5.1.31
   Farnesyl diphosphate + 8 Isopentenyl diphosphate → 8 Diphosphate + Undecaprenyl diphosphate  (cytosol)
   Genes: TM1398
   MetaNetX MNXR105043